# aspA-dcuA

Organism: Escherichia coli K-12 MG1655
Source: RegulonDB 14.5
Location: 4365472-4368327, reverse strand
Promoter sequences: the transcription start is the capital letter

Genes in order:
1. aspA (b4139): aspartate ammonia-lyase
2. aspX (b4825): small regulatory RNA AspX
3. dcuA (b4138): C4-dicarboxylate transporter DcuA

Transcription units:
- aspX, from promoter aspXp2, start 0 from aspX, sequence tgaagtcgttctggaacgcggtctgttgactgaagcggaacttgacgatattttctccgtAcagaatctgatgcacccggc. Weak evidence, PMID 34210798.
- aspA, aspX, dcuA, from promoter aspAp (sigma70), start -105 from aspA, sequence accgacacttaaagtgatccagattacggtagaaatcctcaagcagcatatgatctcgggTattcggtcgatgcaggggat; activated by DcuR-P, CRP-cyclic-AMP, FNR; repressed by NarL-phosphorylated. Strong evidence, PMID 15995204, 9852003, 40049517.
- aspA, from promoter aspAp (sigma70), start -105 from aspA, sequence accgacacttaaagtgatccagattacggtagaaatcctcaagcagcatatgatctcgggTattcggtcgatgcaggggat; activated by DcuR-P, CRP-cyclic-AMP, FNR; repressed by NarL-phosphorylated; ends at a mapped terminator. Strong evidence, PMID 3541901, 9852003, 40049517, 15995204.
- dcuA, from promoter dcuAp1 (sigma70), start -70 from dcuA, sequence aagcgaacagtaatcgtacagggtagtacaaataaaaaaggcacgtcagatgacgtgcctTttttcttgtgagcagtaact. Strong evidence, PMID 9852003.
